Organism: Arabidopsis thaliana
EC: 2.6.1.42

## Function
Converts 2-oxo acids to branched-chain amino acids. Shows activity with L-Leu, L-Ile and L-Val as amino donors and 2-oxoglutarate as an amino acceptor, but no activity for D-isomers of Leu, Ile, Val, Asp, Glu or Ala.

## Reactions catalysed
L-Leucine + Oxoglutaric acid => L-Glutamic acid + Ketoleucine
L-Valine + Oxoglutaric acid => L-Glutamic acid + α-Ketoisovaleric acid

Enzyme or complex: Branched-chain-amino-acid aminotransferase 2, chloroplastic (BCAT2, UniProt Q9M439)